Pathway figure: Interactions between different AAV serotypes and cell surface glycans
Paper: Evaluation of transduction efficiency in pancreatic beta and alpha cells utilizing various AAV serotypes. Vishal Ahuja, et al. Sci Rep. 2025;15(NA). PMC12214633, F5

Caption: Interactions between different AAV serotypes and cell surface glycans. (A) AAV2 primarily binds to HSPGs triggering endocytosis via either the clathrin-mediated uptake route47 or the clathrin-independent carriers / GPI-anchored-protein-enriched endosomal compartment (CLIC/GEEC) pathway35. The preferential method of endocytosis depends on the charge of the AAV capsid, with positively-charged capsids binding to surface HSPGs and activating clathrin-mediated uptake while neutral capsid AAVs prefer the CLIC/GEEC pathway. (B) AAV6 and AAV9 primarily bind to complex glycans with expressed SA and galactose, respectively. Galactose is typically located below a SA cap within glycans, so a method to expose the sugars is through SA cleavage with NM
